Pathway figure: Molecular Pathways: Disrupting polyamine homeostasis as a therapeutic strategy for neuroblastoma
Paper: Molecular Pathways: Disrupting polyamine homeostasis as a therapeutic strategy for neuroblastoma. Nicholas F. Evageliou, et al. Clin Cancer Res. ;15(19):5956-5961. PMC2923453, Figure 1
Automatic matches of the figure's words to Homo sapiens gene names (unchecked): MYCN, MYC, AZIN1, OAZ1, OAZ2, OAZ3, AMD1, PAOX, SRM, SAT1, MT-CO2, SMS, SMOX

Caption: Putrescine (diamine), spermidine (triamine) and spermine (tetramine) are the major polyamines. Ornithine derived from the urea cycle provides the initial substrate for Odc mediated decarboxylation to putrescine. Amd1 provides the aminopropyl donor to support SRM and SMS mediated conversion to higher order polyamines, respectively. Pro-synthetic polyamine enzymes are shown in GREEN; catabolic enzymes are shown in RED (underlined enzymes are highly regulated with among shortest half-life of any mammalian enzyme. Polyamine therapeutics and their sites of action are in BLUE (described in the text). Those shown are in pre-clinical or early phase clinical development as cancer therapeutics. ODC1, ornithine decarboxylase; SRM, spermidine synthase; SMS, spermidine synthase; AMD1, S-adenosylmethionine decarboxylase; AZIN1, Odc Antizyme inhibitor; SMOX, spermidine oxidase; PAOX, polyamine oxidase; SAT1, spermine/spermidine N-acetyltransferase; OAZ1,2,3, Odc Antizymes.
